Organism: Escherichia coli K-12 MG1655
EC: 5.4.4.2
General function: Involved in biosynthetic process
Specific function: Chorismate = isochorismate

Reactions
Chorismate => Isochorismate (PMID 22102590)
Chorismate => isochorismate + Isochorismate

Pathways
2,3-dihydroxybenzoate biosynthesis (PW000751); Biosynthesis of siderophore group nonribosomal peptides (PW000760); Enterobactin Biosynthesis (PW002048); Menaquinol biosythesis (PW001897); Biosynthesis of siderophore group nonribosomal peptides (ec01053); Metabolic pathways (eco01100); Ubiquinone and other terpenoid-quinone biosynthesis (ec00130)

Metabolites
Chorismate; Isochorismate

Gene Ontology
Function: catalytic activity; intramolecular transferase activity; intramolecular transferase activity, transferring hydroxy groups; isochorismate synthase activity; isomerase activity
Process: biosynthetic process; metabolic process

References
PMID 9278503, PMID 2139473, PMID 16738553, PMID 2139795, PMID 2536681, PMID 2110093

Protein: Isochorismate synthase entC (entC, b0593, UniProt P0AEJ2); also called Isochorismate mutase